Drug: Lonidamine (INN)
KEGG drug D07257
Also called: Doridamina (TN)

Properties
Formula: C15H10Cl2N2O2
Exact mass: 320.0119
Mol weight: 321.15

Efficacy
Antineoplastic

Targets
HK

Pathways of the targets
Glycolysis / Gluconeogenesis (hsa00010)
Central carbon metabolism in cancer (hsa05230)

Classification
Anatomical Therapeutic Chemical (ATC) classification > L ANTINEOPLASTIC AND IMMUNOMODULATING AGENTS > L01 ANTINEOPLASTIC AGENTS > L01X OTHER ANTINEOPLASTIC AGENTS > L01XX Other antineoplastic agents > L01XX07 Lonidamine
Target-based classification of drugs > Enzymes > Transferases (EC2) > Phosphotransferase > HK

Comment
ATC code: L01XX07

Cross-references
CAS: 50264-69-2
PubChem: 51091595
LigandBox: D07257
NIKKAJI: J10.376D
